# atypical chemokine receptor 4
KEGG ortholog K04186
Symbol: ACKR4, CCRL1, CCR11

[Pathways]
* Cytokine-cytokine receptor interaction (map04060)
* Viral protein interaction with cytokine and cytokine receptor (map04061)

[Functional classification]
* KEGG Orthology (KO) > Brite Hierarchies > Protein families: signaling and cellular processes > G protein-coupled receptors
* KEGG Orthology (KO) > Brite Hierarchies > Protein families: signaling and cellular processes > Cytokine receptors
* G protein-coupled receptors > Rhodopsin family > Chemokine > CC Chemokine
* Cytokine receptors > Chemokine receptors > CC Chemokine

[Genes in model organisms]
* Homo sapiens (human): ACKR4
* Mus musculus (house mouse): Ackr4
* Rattus norvegicus (rat): Ackr4
* Danio rerio (zebrafish): ackr4a, ackr4b

[Cross-references]
* GO: 0016493

[References]
* Khoja H et al. Cloning of CCRL1, an orphan seven transmembrane receptor related to chemokine receptors, expressed abundantly in the heart. Gene 246:229-38 (2000) doi:10.1016/S0378-1119(00)00076-7
